MNXR121410: reaction in the MetaNetX namespace

Reaction: 4-dehydro-tetracenomycin C = tetracenomycin A2 epoxyquinone + H2O
Mass and charge balanced.
Compounds:
- 4-dehydro-tetracenomycin C (MNXM164295; metacycM:CPD-19400), C23H18O11, charge 0, SMILES COC(=O)C1=C(C)C2=C(C=C1OC)C=C1C(=O)[C@@]3(O)C(=O)C(OC)=CC(=O)[C@@]3(O)C(=O)C1=C2O
- tetracenomycin A2 epoxyquinone (MNXM165170; metacycM:CPD-19399), C23H16O10, charge 0, SMILES COC(=O)C1=C(C)C2=C(C=C1OC)C=C1C(=O)C34OC3(C(=O)C=C(OC)C4=O)C(=O)C1=C2O
- H2O (WATER; mnx:WATER), H2O, charge 0, SMILES [H]O[H]

The same reaction in each source database:
- MetaCyc RXN-18106: tetracenomycin A2 epoxyquinone + H2O => 4-dehydro-tetracenomycin C
- ModelSEED rxn45873: H2O + tetracenomycin A2 epoxyquinone = 4-dehydro-tetracenomycin C
